Relations of Homo sapiens MT-ND4 in Comparative Toxicogenomics Database, through Pathway Commons

MT-ND4 controls consumption of Galactose [PMID 8662757].